MNXR201544: reaction in the MetaNetX namespace

Reaction: (E)-caffeoylpyruvate + CO2 + hnu = O2 + 3-hydroxyhispidin
Not balanced or not checked.
Compounds:
- (E)-caffeoylpyruvate (MNXM1376990; chebi:190290), C12H9O6, charge -1, SMILES O=C(/C=C/C1=CC(O)=C(O)C=C1)/C=C(/O)C(=O)[O-]
- CO2 (MNXM13; chebi:16526), CO2, charge 0, SMILES O=C=O
- hnu (MNXM517; chebi:30212)
- O2 (MNXM735438; chebi:15379), O2, charge 0, SMILES O=O
- 3-hydroxyhispidin (MNXM818692; chebi:190289), C13H9O6, charge -1, SMILES O=C1OC(/C=C/C2=CC(O)=C(O)C=C2)=CC([O-])=C1O

The same reaction in each source database:
- Rhea 71143: 3-hydroxyhispidin + O2 = (E)-caffeoylpyruvate + hnu + CO2
